iACB23LX: Novel high-quality model of A. baumannii ATCC 17978 (BioModels MODEL2309120001): genome-scale metabolic model of Acinetobacter baumannii ATCC 17978

The model has 2321 reactions, 1660 metabolites and 1163 genes. Metabolites by compartment: cytosol 1126, periplasm 281, extracellular space 253.

Subsystems (reactions, genes):
- Reactions with no subsystem: 1331, 608
- Metabolic pathways: 689, 635
- Exchange and demand reactions: 257, 0
- Biosynthesis of secondary metabolites: 213, 265
- Microbial metabolism in diverse environments: 180, 223
- Biosynthesis of cofactors: 117, 109
- Biosynthesis of amino acids: 102, 123
- Nucleotide metabolism: 77, 51
- Purine metabolism: 72, 82
- Carbon metabolism: 67, 112
- Fatty acid metabolism: 45, 32
- Pyrimidine metabolism: 43, 35
- 2-Oxocarboxylic acid metabolism: 35, 35
- Fatty acid biosynthesis: 34, 17
- Cysteine and methionine metabolism: 30, 30
- Glyoxylate and dicarboxylate metabolism: 27, 34
- Nicotinate and nicotinamide metabolism: 26, 24
- Amino sugar and nucleotide sugar metabolism: 26, 22
- Arginine and proline metabolism: 25, 18
- Biosynthesis of nucleotide sugars: 25, 25
- Glycine, serine and threonine metabolism: 25, 32
- Alanine, aspartate and glutamate metabolism: 24, 30
- Pyruvate metabolism: 24, 40
- Degradation of aromatic compounds: 23, 17
- Porphyrin metabolism: 23, 25
- Phenylalanine, tyrosine and tryptophan biosynthesis: 23, 28
- Methane metabolism: 20, 27
- Pantothenate and CoA biosynthesis: 19, 18
- Propanoate metabolism: 18, 43
- Arginine biosynthesis: 18, 28
- Folate biosynthesis: 18, 16
- One carbon pool by folate: 18, 14
- Phenylalanine metabolism: 17, 15
- Butanoate metabolism: 17, 34
- Glycolysis / Gluconeogenesis: 17, 24
- Pentose phosphate pathway: 16, 17
- Valine, leucine and isoleucine biosynthesis: 16, 16
- Tyrosine metabolism: 15, 18
- Valine, leucine and isoleucine degradation: 15, 27
- Lysine biosynthesis: 15, 15
- Glutathione metabolism: 15, 19
- Benzoate degradation: 14, 19
- Lipopolysaccharide biosynthesis: 13, 13
- D-Amino acid metabolism: 13, 19
- Riboflavin metabolism: 12, 12
- Histidine metabolism: 12, 15
- Nitrogen metabolism: 12, 12
- Vitamin B6 metabolism: 11, 8
- beta-Alanine metabolism: 11, 22
- Fatty acid degradation: 11, 14
- Terpenoid backbone biosynthesis: 11, 12
- Peptidoglycan biosynthesis: 11, 13
- O-Antigen nucleotide sugar biosynthesis: 11, 14
- Sulfur metabolism: 10, 19
- Tryptophan metabolism: 9, 15
- Citrate cycle (TCA cycle): 9, 11
- Thiamine metabolism: 9, 9
- Ascorbate and aldarate metabolism: 8, 5
- Fructose and mannose metabolism: 8, 8
- Lysine degradation: 7, 10
- Glycerolipid metabolism: 7, 9
- Biotin metabolism: 7, 5
- Galactose metabolism: 7, 4
- Pentose and glucuronate interconversions: 7, 5
- Starch and sucrose metabolism: 6, 7
- Ubiquinone and other terpenoid-quinone biosynthesis: 5, 9
- Taurine and hypotaurine metabolism: 5, 6
- Carbapenem biosynthesis: 5, 4
- Styrene degradation: 5, 9
- Biosynthesis of siderophore group nonribosomal peptides: 5, 8
- Glycerophospholipid metabolism: 5, 5
- Monobactam biosynthesis: 4, 4
- Aminobenzoate degradation: 4, 3
- Inositol phosphate metabolism: 4, 4
- Geraniol degradation: 4, 1
- C5-Branched dibasic acid metabolism: 3, 5
- Atrazine degradation: 3, 10
- Cyanoamino acid metabolism: 3, 4
- Biosynthesis of unsaturated fatty acids: 3, 4
- Xylene degradation: 3, 0
- Novobiocin biosynthesis: 3, 7
- Phosphonate and phosphinate metabolism: 2, 2
- Toluene degradation: 2, 1
- Streptomycin biosynthesis: 2, 4
- Selenocompound metabolism: 2, 2
- Chloroalkane and chloroalkene degradation: 1, 1
- Aminoacyl-tRNA biosynthesis: 1, 2
- Teichoic acid biosynthesis: 1, 2

Biomass reaction Biomass reaction: 0.000223 10-Formyltetrahydrofolate [cytosol] + 0.513689 L-Alanine [cytosol] + 0.000223 S-Adenosyl-L-methionine [cytosol] + 0.295792 L-Arginine [cytosol] + 0.241055 L-Asparagine [cytosol] + 0.241055 L-Aspartate [cytosol] + 54.1248 ATP [cytosol] + 0.005205 Calcium [cytosol] + 0.005205 Chloride [cytosol] + 0.000576 Coenzyme A [cytosol] + 0.0001 Co2+ [cytosol] + 0.133508 CTP [cytosol] + 0.000709 Copper [cytosol] + 0.09158 L-Cysteine [cytosol] + 0.026166 DATP [cytosol] + 0.027017 DCTP [cytosol] + 0.027017 DGTP [cytosol] + 0.026166 DTTP [cytosol] + 0.000223 Flavin adenine dinucleotide oxidized [cytosol] + 0.006715 Fe2+ [cytosol] + 0.007808 Iron (Fe3+) [cytosol] + 0.26316 L-Glutamine [cytosol] + 0.26316 L-Glutamate [cytosol] + 0.612638 Glycine [cytosol] + 0.215096 GTP [cytosol] + 48.6015 H2O [cytosol] + 0.094738 L-Histidine [cytosol] + 0.290529 L-Isoleucine [cytosol] + 0.195193 Potassium [cytosol] + 0.019456 KDO(2)-lipid IV(A) [periplasm] + 0.450531 L-Leucine [cytosol] + 0.343161 L-Lysine [cytosol] + 0.153686 L-Methionine [cytosol] + 0.008675 Magnesium [cytosol] + 0.000223 5,10-Methylenetetrahydrofolate [cytosol] + 0.000691 Manganese [cytosol] + 0.0001 Menaquinol 8 [cytosol] + 0.013894 Two disacharide linked murein units, pentapeptide crosslinked tetrapeptide (A2pm->D-ala) (middle of chain) [periplasm] + 0.001831 Nicotinamide adenine dinucleotide [cytosol] + 0.000447 Nicotinamide adenine dinucleotide phosphate [cytosol] + 0.017868 Phosphatidylethanolamine (dihexadecanoyl, n-C16:0) [cytosol] + 0.045946 Phosphatidylethanolamine (dihexadecanoyl, n-C16:0) [periplasm] + 0.054154 Phosphatidylethanolamine (dihexadec-9enoyl, n-C16:1) [cytosol] + 0.02106 Phosphatidylethanolamine (dihexadec-9enoyl, n-C16:1) [periplasm] + 0.185265 L-Phenylalanine [cytosol] + 0.000223 Protoheme C34H30FeN4O4 [cytosol] + 0.221055 L-Proline [cytosol] + 0.000223 Pyridoxal 5'-phosphate [cytosol] + 0.000223 Riboflavin [cytosol] + 0.215792 L-Serine [cytosol] + 0.000223 Siroheme C42H36FeN4O16 [cytosol] + 0.004338 Sulfate [cytosol] + 0.000223 5,6,7,8-Tetrahydrofolate [cytosol] + 0.000223 Thiamine diphosphate [cytosol] + 0.253687 L-Threonine [cytosol] + 0.056843 L-Tryptophan [cytosol] + 0.137896 L-Tyrosine [cytosol] + 0.144104 UTP [cytosol] + 0.423162 L-Valine [cytosol] + 0.000341 Zinc [cytosol] => 53.95 ADP [cytosol] + 53.95 H+ [cytosol] + 53.9457 Phosphate [cytosol] + 0.773903 Diphosphate [cytosol]